MNXR160791: Phosphatidylinositol 4-kinase (16:1(9Z)/18:2(9Z,12Z))

Reaction: Phosphatidylinositol(16:1(9Z)/18:2(9Z,12Z)) (MNXM1093614) + ATP (MNXM3) = 1-Phosphatidyl-1D-myo-inositol 4-phosphate(16:1(9Z)/18:2(9Z,12Z)) (MNXM1093670) + ADP (MNXM40333)
Not balanced or not checked.
Compounds:
- Phosphatidylinositol(16:1(9Z)/18:2(9Z,12Z)) (MNXM1093614; biggM:pail1619Z182n6)
- ATP (MNXM3; chebi:30616), C10H12N5O13P3, charge -4, SMILES NC1=NC=NC2=C1N=CN2[C@@H]1O[C@H](COP(=O)([O-])OP(=O)([O-])OP(=O)([O-])[O-])[C@@H](O)[C@H]1O
- 1-Phosphatidyl-1D-myo-inositol 4-phosphate(16:1(9Z)/18:2(9Z,12Z)) (MNXM1093670; biggM:pail4p1619Z182n6)
- ADP (MNXM40333; chebi:456216), C10H12N5O10P2, charge -3, SMILES NC1=NC=NC2=C1N=CN2[C@@H]1O[C@H](COP(=O)([O-])OP(=O)([O-])[O-])[C@@H](O)[C@H]1O

The same reaction in each source database:
- BiGG PIP4K_HDE_LNA_c (Phosphatidylinositol 4-kinase (16:1(9Z)/18:2(9Z,12Z))): ADP C10H12N5O10P2 + H+ + 1-Phosphatidyl-1D-myo-inositol 4-phosphate(16:1(9Z)/18:2(9Z,12Z)) = ATP C10H12N5O13P3 + Phosphatidylinositol(16:1(9Z)/18:2(9Z,12Z))
